Organism: Gloeothece citriformis (strain PCC 7424) (Cyanothece sp. (strain PCC 7424))

Sub-pathway: L-histidine from 5-phospho-alpha-D-ribose 1-diphosphate
Step 1 of 9: ATP phosphoribosyltransferase, gene hisG (PCC7424_5072), UniProt B7KGT7, EC 2.4.2.17
  1-(5-phospho-beta-D-ribosyl)-ATP + diphosphate = 5-phospho-alpha-D-ribose 1-diphosphate + ATP [RHEA:18473]
  Location: Cytoplasm
  Function: Catalyzes the condensation of ATP and 5-phosphoribose 1-diphosphate to form N'-(5'-phosphoribosyl)-ATP (PR-ATP). Has a crucial role in the pathway because the rate of histidine biosynthesis seems to be controlled primarily by regulation of HisG enzymatic activity.
  Evidence for the pathway: by sequence model
Step 1 of 9: ATP phosphoribosyltransferase regulatory subunit, gene hisZ (PCC7424_0509), UniProt B7KDF3
  Location: Cytoplasm
  Function: Required for the first step of histidine biosynthesis. May allow the feedback regulation of ATP phosphoribosyltransferase activity by histidine.
  Evidence for the pathway: by sequence model
Step 4 of 9: 1-(5-phosphoribosyl)-5-[(5-phosphoribosylamino)methylideneamino] imidazole-4-carboxamide isomerase, gene hisA (PCC7424_4950), UniProt B7KEI6, EC 5.3.1.16
  1-(5-phospho-beta-D-ribosyl)-5-[(5-phospho-beta-D-ribosylamino)methylideneamino]imidazole-4-carboxamide = 5-[(5-phospho-1-deoxy-D-ribulos-1-ylimino)methylamino]-1-(5-phospho-beta-D-ribosyl)imidazole-4-carboxamide [RHEA:15469]
  Location: Cytoplasm
  Evidence for the pathway: by sequence model
Step 5 of 9: Imidazole glycerol phosphate synthase subunit HisH, gene hisH (PCC7424_3570), UniProt B7KGN3, EC 4.3.2.10, 3.5.1.2
  5-[(5-phospho-1-deoxy-D-ribulos-1-ylimino)methylamino]-1-(5-phospho-beta-D-ribosyl)imidazole-4-carboxamide + L-glutamine = D-erythro-1-(imidazol-4-yl)glycerol 3-phosphate + 5-amino-1-(5-phospho-beta-D-ribosyl)imidazole-4-carboxamide + L-glutamate + H(+) [RHEA:24793]
  L-glutamine + H2O = L-glutamate + NH4(+) [RHEA:15889]
  Location: Cytoplasm
  Function: IGPS catalyzes the conversion of PRFAR and glutamine to IGP, AICAR and glutamate. The HisH subunit catalyzes the hydrolysis of glutamine to glutamate and ammonia as part of the synthesis of IGP and AICAR. The resulting ammonia molecule is channeled to the active site of HisF.
  Evidence for the pathway: by sequence model

Pathway: L-histidine biosynthesis (amino-acid biosynthesis) in Gloeothece citriformis (strain PCC 7424) (Cyanothece sp. (strain PCC 7424)).
